Card19 mouse PMID:32763502
GO-CAM causal activity model. Organism: Mus musculus.

Activities:
1. activity of Card19 [direct assay: PMID 32763502]
   occurs in: mitochondrion [PMID 32763502]

2. activity of Card19 [direct assay: PMID 32763502]
   occurs in: T cell [PMID 32763502]

3. activity of Card19 [direct assay: PMID 32763502]
   is causally upstream of or within positive regulation of canonical NF-kappaB signal transduction [direct assay: PMID 32763502]

4. activity of Card19 [direct assay: PMID 32763502]
   is causally upstream of or within step 5 (protein catabolic process) [direct assay: PMID 32763502]

5. protein catabolic process
   input: Bcl10 [PMID 32763502]

Gene products: Bcl10, Card19